A human signalling or metabolic network element (an asterisk marks a variant)

Definition:
IE2-86 -| TP53

Steps:
1. IE2-86 (UL122) inhibits TP53.

Perturbants:
- K22775 (IE2-86)  UL122; Cytomegalovirus viral transcription factor IE2

Genes:
- TP53; tumor protein p53 (GeneID 7157)

This network is HCMV IE2-86 to p21-cell cycle G1/S.
KEGG network element N00420, Homo sapiens
Type: Pathogen

Network maps:
- Human cytomegalovirus (HCMV) (nt06167)

Pathways:
- Human cytomegalovirus infection (hsa05163)

Diseases:
- Cytomegalovirus infection (H00368)

References:
- Cinatl J Jr et al. Oncomodulatory signals by regulatory proteins encoded by human cytomegalovirus: a novel role for viral infection in tumor progression. FEMS Microbiol Rev 28:59-77 (2004) doi:10.1016/j.femsre.2003.07.005
- Castillo JP and Kowalik TF. Human cytomegalovirus immediate early proteins and cell growth control. Gene 290:19-34 (2002) doi:10.1016/S0378-1119(02)00566-8
- Michaelis M et al. The story of human cytomegalovirus and cancer: increasing evidence and open questions. Neoplasia 11:1-9 (2009) doi:10.1593/neo.81178
